Heterotrimeric GPCR signaling pathway (through G alpha i and pertussis toxin) ( GPCR signaling (pertussis toxin) ) (part 7 of 13)
Source: INOH, through Pathway Commons. Organism: Homo sapiens.
The pairs below are inferred automatically from reactions and complexes. Any citations are for those, not for the pair itself. Where INOH names a whole class, such as kinases, every member is listed, tested or not.

Binary relations derived from the pathway's reactions:
- Found in complexes with one another: EDN2, FZD2 [PMID 14734786].
- Found in complexes with one another: EDN3, FZD2 [PMID 14734786].
- Found in complexes with one another: EGF, FZD2 [PMID 14734786].
- Found in complexes with one another: EPO, FZD2 [PMID 14734786].
- Found in complexes with one another: EREG, FZD2 [PMID 14734786].
- Found in complexes with one another: FASLG, FZD2 [PMID 14734786].
- Found in complexes with one another: FGF1, FZD2 [PMID 14734786].
- Found in complexes with one another: FGF10, FZD2 [PMID 14734786].
- Found in complexes with one another: FGF11, FZD2 [PMID 14734786].
- Found in complexes with one another: FGF13, FZD2 [PMID 14734786].
- Found in complexes with one another: FGF14, FZD2 [PMID 14734786].
- Found in complexes with one another: FGF16, FZD2 [PMID 14734786].
- Found in complexes with one another: FGF17, FZD2 [PMID 14734786].
- Found in complexes with one another: FGF18, FZD2 [PMID 14734786].
- Found in complexes with one another: FGF19, FZD2 [PMID 14734786].
- Found in complexes with one another: FGF2, FZD2 [PMID 14734786].
- Found in complexes with one another: FGF20, FZD2 [PMID 14734786].
- Found in complexes with one another: FGF21, FZD2 [PMID 14734786].
- Found in complexes with one another: FGF22, FZD2 [PMID 14734786].
- Found in complexes with one another: FGF23, FZD2 [PMID 14734786].
- Found in complexes with one another: FGF3, FZD2 [PMID 14734786].
- Found in complexes with one another: FGF4, FZD2 [PMID 14734786].
- Found in complexes with one another: FGF5, FZD2 [PMID 14734786].
- Found in complexes with one another: FGF6, FZD2 [PMID 14734786].
- Found in complexes with one another: FGF7, FZD2 [PMID 14734786].
- Found in complexes with one another: FGF8, FZD2 [PMID 14734786].
- Found in complexes with one another: FGF9, FZD2 [PMID 14734786].
- Found in complexes with one another: FSHB, FZD2 [PMID 14734786].
- Found in complexes with one another: FZD2, GAL [PMID 14734786].
- Found in complexes with one another: FZD2, GAST [PMID 14734786].
- Found in complexes with one another: FZD2, GCG [PMID 14734786].
- Found in complexes with one another: FZD2, GDF10 [PMID 14734786].
- Found in complexes with one another: FZD2, GDF11 [PMID 14734786].
- Found in complexes with one another: FZD2, GDF2 [PMID 14734786].
- Found in complexes with one another: FZD2, GDF3 [PMID 14734786].
- Found in complexes with one another: FZD2, GDF5 [PMID 14734786].
- Found in complexes with one another: FZD2, GDF6 [PMID 14734786].
- Found in complexes with one another: FZD2, GDF7 [PMID 14734786].
- Found in complexes with one another: FZD2, GDF9 [PMID 14734786].
- Found in complexes with one another: FZD2, GDNF [PMID 14734786].
- Found in complexes with one another: FZD2, GH1 [PMID 14734786].
- Found in complexes with one another: FZD2, GHRH [PMID 14734786].
- Found in complexes with one another: FZD2, GIP [PMID 14734786].
- Found in complexes with one another: FZD2, GNRH1 [PMID 14734786].
- Found in complexes with one another: FZD2, GRP [PMID 14734786].
- Found in complexes with one another: FZD2, HBEGF [PMID 14734786].
- Found in complexes with one another: FZD2, HGF [PMID 14734786].
- Found in complexes with one another: FZD2, IFNA1 [PMID 14734786].
- Found in complexes with one another: FZD2, IFNA10 [PMID 14734786].
- Found in complexes with one another: FZD2, IFNA13 [PMID 14734786].
- Found in complexes with one another: FZD2, IFNA14 [PMID 14734786].
- Found in complexes with one another: FZD2, IFNA16 [PMID 14734786].
- Found in complexes with one another: FZD2, IFNA17 [PMID 14734786].
- Found in complexes with one another: FZD2, IFNA2 [PMID 14734786].
- Found in complexes with one another: FZD2, IFNA21 [PMID 14734786].
- Found in complexes with one another: FZD2, IFNA4 [PMID 14734786].
- Found in complexes with one another: FZD2, IFNA5 [PMID 14734786].
- Found in complexes with one another: FZD2, IFNA6 [PMID 14734786].
- Found in complexes with one another: FZD2, IFNA7 [PMID 14734786].
- Found in complexes with one another: FZD2, IFNA8 [PMID 14734786].
- Found in complexes with one another: FZD2, IFNB1 [PMID 14734786].
- Found in complexes with one another: FZD2, IFNG [PMID 14734786].
- Found in complexes with one another: FZD2, IFNW1 [PMID 14734786].
- Found in complexes with one another: FZD2, IGF1 [PMID 14734786].
- Found in complexes with one another: FZD2, IGF2 [PMID 14734786].
- Found in complexes with one another: FZD2, IHH [PMID 14734786].
- Found in complexes with one another: FZD2, IL10 [PMID 14734786].
- Found in complexes with one another: FZD2, IL11 [PMID 14734786].
- Found in complexes with one another: FZD2, IL12A [PMID 14734786].
- Found in complexes with one another: FZD2, IL12B [PMID 14734786].
- Found in complexes with one another: FZD2, IL13 [PMID 14734786].
- Found in complexes with one another: FZD2, IL15 [PMID 14734786].
- Found in complexes with one another: FZD2, IL16 [PMID 14734786].
- Found in complexes with one another: FZD2, IL17A [PMID 14734786].
- Found in complexes with one another: FZD2, IL18 [PMID 14734786].
- Found in complexes with one another: FZD2, IL1A [PMID 14734786].
- Found in complexes with one another: FZD2, IL1B [PMID 14734786].
- Found in complexes with one another: FZD2, IL3 [PMID 14734786].
- Found in complexes with one another: FZD2, IL4 [PMID 14734786].
- Found in complexes with one another: FZD2, IL5 [PMID 14734786].
- Found in complexes with one another: FZD2, IL6 [PMID 14734786].
- Found in complexes with one another: FZD2, IL7 [PMID 14734786].
- Found in complexes with one another: FZD2, IL9 [PMID 14734786].
- Found in complexes with one another: FZD2, INHA [PMID 14734786].
- Found in complexes with one another: FZD2, INHBA [PMID 14734786].
- Found in complexes with one another: FZD2, INHBB [PMID 14734786].
- Found in complexes with one another: FZD2, INHBC [PMID 14734786].
- Found in complexes with one another: FZD2, INHBE [PMID 14734786].
- Found in complexes with one another: FZD2, INS [PMID 14734786].
- Found in complexes with one another: FZD2, JAG1 [PMID 14734786].
- Found in complexes with one another: FZD2, JAG2 [PMID 14734786].
- Found in complexes with one another: FZD2, KITLG [PMID 14734786].
- Found in complexes with one another: FZD2, KNG1 [PMID 14734786].
- Found in complexes with one another: FZD2, LEP [PMID 14734786].
- Found in complexes with one another: FZD2, LHB [PMID 14734786].
- Found in complexes with one another: FZD2, LIF [PMID 14734786].
- Found in complexes with one another: FZD2, LTA [PMID 14734786].
- Found in complexes with one another: FZD2, MLN [PMID 14734786].
- Found in complexes with one another: FZD2, MSTN [PMID 14734786].
- Found in complexes with one another: FZD2, NDP [PMID 14734786].
- Found in complexes with one another: FZD2, NGF [PMID 14734786].
- Found in complexes with one another: FZD2, NODAL [PMID 14734786].
- Found in complexes with one another: FZD2, NPPA [PMID 14734786].
- Found in complexes with one another: FZD2, NPY [PMID 14734786].
- Found in complexes with one another: FZD2, NRG1 [PMID 14734786].
- Found in complexes with one another: FZD2, NRG2 [PMID 14734786].
- Found in complexes with one another: FZD2, NRG3 [PMID 14734786].
- Found in complexes with one another: FZD2, NRG4 [PMID 14734786].
- Found in complexes with one another: FZD2, NTF3 [PMID 14734786].
- Found in complexes with one another: FZD2, NTF4 [PMID 14734786].
- Found in complexes with one another: FZD2, OXT [PMID 14734786].
- Found in complexes with one another: FZD2, PDGFA [PMID 14734786].
- Found in complexes with one another: FZD2, PDGFB [PMID 14734786].
- Found in complexes with one another: FZD2, POMC [PMID 14734786].
- Found in complexes with one another: FZD2, PPY [PMID 14734786].
- Found in complexes with one another: FZD2, PRL [PMID 14734786].
- Found in complexes with one another: FZD2, PRLH [PMID 14734786].
- Found in complexes with one another: FZD2, PYY [PMID 14734786].
- Found in complexes with one another: FZD2, SCT [PMID 14734786].
- Found in complexes with one another: FZD2, SHH [PMID 14734786].
- Found in complexes with one another: FZD2, SST [PMID 14734786].
- Found in complexes with one another: FZD2, TAC1 [PMID 14734786].
- Found in complexes with one another: FZD2, TAC3 [PMID 14734786].
- Found in complexes with one another: FZD2, TGFA [PMID 14734786].
- Found in complexes with one another: FZD2, TGFB1 [PMID 14734786].
- Found in complexes with one another: FZD2, TGFB2 [PMID 14734786].
- Found in complexes with one another: FZD2, TGFB3 [PMID 14734786].
- Found in complexes with one another: FZD2, THPO [PMID 14734786].
- Found in complexes with one another: FZD2, TNF [PMID 14734786].
- Found in complexes with one another: FZD2, TNFSF10 [PMID 14734786].
- Found in complexes with one another: FZD2, TRH [PMID 14734786].
- Found in complexes with one another: FZD2, TSHB [PMID 14734786].
- Found in complexes with one another: FZD2, TXLNA [PMID 14734786].
- Found in complexes with one another: FZD2, VEGFA [PMID 14734786].
- Found in complexes with one another: FZD2, VEGFB [PMID 14734786].
- Found in complexes with one another: FZD2, VEGFC [PMID 14734786].
- Found in complexes with one another: FZD2, VEGFD [PMID 14734786].
- Found in complexes with one another: FZD2, VIP [PMID 14734786].
- Found in complexes with one another: FZD2, WNT1 [PMID 14734786].
- Found in complexes with one another: FZD2, WNT10A [PMID 14734786].
- Found in complexes with one another: FZD2, WNT10B [PMID 14734786].
- Found in complexes with one another: FZD2, WNT11 [PMID 14734786].
- Found in complexes with one another: FZD2, WNT16 [PMID 14734786].
- Found in complexes with one another: FZD2, WNT2 [PMID 14734786].
- Found in complexes with one another: FZD2, WNT2B [PMID 14734786].
- Found in complexes with one another: FZD2, WNT3 [PMID 14734786].
- Found in complexes with one another: FZD2, WNT3A [PMID 14734786].
- Found in complexes with one another: FZD2, WNT4 [PMID 14734786].
- Found in complexes with one another: FZD2, WNT5A [PMID 14734786].
- Found in complexes with one another: FZD2, WNT5B [PMID 14734786].
- Found in complexes with one another: FZD2, WNT6 [PMID 14734786].
- Found in complexes with one another: FZD2, WNT7A [PMID 14734786].
- Found in complexes with one another: FZD2, WNT7B [PMID 14734786].
- Found in complexes with one another: FZD2, WNT8A [PMID 14734786].
- Found in complexes with one another: FZD2, WNT8B [PMID 14734786].
- Found in complexes with one another: FZD2, WNT9A [PMID 14734786].
- Found in complexes with one another: FZD2, WNT9B [PMID 14734786].
- Found in complexes with one another: FZD3, GNAI1, GNB3, GNGT2 [PMID 14734786].
- Found in complexes with one another: FZD3, GNAI2, GNB5 [PMID 14734786].
- Found in complexes with one another: AGT, FZD3 [PMID 14734786].
- Found in complexes with one another: AREG, FZD3 [PMID 14734786].
- Found in complexes with one another: AVP, FZD3 [PMID 14734786].
- Found in complexes with one another: BDNF, FZD3 [PMID 14734786].
- Found in complexes with one another: BMP10, FZD3 [PMID 14734786].
- Found in complexes with one another: BMP15, FZD3 [PMID 14734786].
- Found in complexes with one another: BMP2, FZD3 [PMID 14734786].
- Found in complexes with one another: BMP3, FZD3 [PMID 14734786].
- Found in complexes with one another: BMP4, FZD3 [PMID 14734786].
- Found in complexes with one another: BMP5, FZD3 [PMID 14734786].
- Found in complexes with one another: BMP6, FZD3 [PMID 14734786].
- Found in complexes with one another: BMP7, FZD3 [PMID 14734786].
- Found in complexes with one another: BMP8B, FZD3 [PMID 14734786].
- Found in complexes with one another: BTC, FZD3 [PMID 14734786].
- Found in complexes with one another: CALCA, FZD3 [PMID 14734786].
- Found in complexes with one another: CALCB, FZD3 [PMID 14734786].
- Found in complexes with one another: CCK, FZD3 [PMID 14734786].
- Found in complexes with one another: CD40LG, FZD3 [PMID 14734786].
- Found in complexes with one another: CD80, FZD3 [PMID 14734786].
- Found in complexes with one another: CD86, FZD3 [PMID 14734786].
- Found in complexes with one another: CGA, FZD3 [PMID 14734786].
- Found in complexes with one another: CRH, FZD3 [PMID 14734786].
- Found in complexes with one another: CSF2, FZD3 [PMID 14734786].
- Found in complexes with one another: CSF3, FZD3 [PMID 14734786].
- Found in complexes with one another: CXCL8, FZD3 [PMID 14734786].
- Found in complexes with one another: DBI, FZD3 [PMID 14734786].
- Found in complexes with one another: DHH, FZD3 [PMID 14734786].
- Found in complexes with one another: DLL1, FZD3 [PMID 14734786].
- Found in complexes with one another: DLL3, FZD3 [PMID 14734786].
- Found in complexes with one another: DLL4, FZD3 [PMID 14734786].
- Found in complexes with one another: EDN1, FZD3 [PMID 14734786].
- Found in complexes with one another: EDN2, FZD3 [PMID 14734786].
- Found in complexes with one another: EDN3, FZD3 [PMID 14734786].
- Found in complexes with one another: EGF, FZD3 [PMID 14734786].
- Found in complexes with one another: EPO, FZD3 [PMID 14734786].
- Found in complexes with one another: EREG, FZD3 [PMID 14734786].
- Found in complexes with one another: FASLG, FZD3 [PMID 14734786].
- Found in complexes with one another: FGF1, FZD3 [PMID 14734786].
- Found in complexes with one another: FGF10, FZD3 [PMID 14734786].
- Found in complexes with one another: FGF11, FZD3 [PMID 14734786].
- Found in complexes with one another: FGF13, FZD3 [PMID 14734786].
- Found in complexes with one another: FGF14, FZD3 [PMID 14734786].
- Found in complexes with one another: FGF16, FZD3 [PMID 14734786].
- Found in complexes with one another: FGF17, FZD3 [PMID 14734786].
- Found in complexes with one another: FGF18, FZD3 [PMID 14734786].
- Found in complexes with one another: FGF19, FZD3 [PMID 14734786].
- Found in complexes with one another: FGF2, FZD3 [PMID 14734786].
- Found in complexes with one another: FGF20, FZD3 [PMID 14734786].
- Found in complexes with one another: FGF21, FZD3 [PMID 14734786].
- Found in complexes with one another: FGF22, FZD3 [PMID 14734786].
- Found in complexes with one another: FGF23, FZD3 [PMID 14734786].
- Found in complexes with one another: FGF3, FZD3 [PMID 14734786].
- Found in complexes with one another: FGF4, FZD3 [PMID 14734786].
- Found in complexes with one another: FGF5, FZD3 [PMID 14734786].
- Found in complexes with one another: FGF6, FZD3 [PMID 14734786].
- Found in complexes with one another: FGF7, FZD3 [PMID 14734786].
- Found in complexes with one another: FGF8, FZD3 [PMID 14734786].
- Found in complexes with one another: FGF9, FZD3 [PMID 14734786].
- Found in complexes with one another: FSHB, FZD3 [PMID 14734786].
- Found in complexes with one another: FZD3, GAL [PMID 14734786].
- Found in complexes with one another: FZD3, GAST [PMID 14734786].
- Found in complexes with one another: FZD3, GCG [PMID 14734786].
- Found in complexes with one another: FZD3, GDF10 [PMID 14734786].
- Found in complexes with one another: FZD3, GDF11 [PMID 14734786].
- Found in complexes with one another: FZD3, GDF2 [PMID 14734786].
- Found in complexes with one another: FZD3, GDF3 [PMID 14734786].
- Found in complexes with one another: FZD3, GDF5 [PMID 14734786].
- Found in complexes with one another: FZD3, GDF6 [PMID 14734786].
- Found in complexes with one another: FZD3, GDF7 [PMID 14734786].
- Found in complexes with one another: FZD3, GDF9 [PMID 14734786].
- Found in complexes with one another: FZD3, GDNF [PMID 14734786].
- Found in complexes with one another: FZD3, GH1 [PMID 14734786].
- Found in complexes with one another: FZD3, GHRH [PMID 14734786].
- Found in complexes with one another: FZD3, GIP [PMID 14734786].
- Found in complexes with one another: FZD3, GNRH1 [PMID 14734786].
- Found in complexes with one another: FZD3, GRP [PMID 14734786].
- Found in complexes with one another: FZD3, HBEGF [PMID 14734786].
- Found in complexes with one another: FZD3, HGF [PMID 14734786].
- Found in complexes with one another: FZD3, IFNA1 [PMID 14734786].
- Found in complexes with one another: FZD3, IFNA10 [PMID 14734786].
- Found in complexes with one another: FZD3, IFNA13 [PMID 14734786].
- Found in complexes with one another: FZD3, IFNA14 [PMID 14734786].
- Found in complexes with one another: FZD3, IFNA16 [PMID 14734786].
- Found in complexes with one another: FZD3, IFNA17 [PMID 14734786].
- Found in complexes with one another: FZD3, IFNA2 [PMID 14734786].
- Found in complexes with one another: FZD3, IFNA21 [PMID 14734786].
- Found in complexes with one another: FZD3, IFNA4 [PMID 14734786].
- Found in complexes with one another: FZD3, IFNA5 [PMID 14734786].
- Found in complexes with one another: FZD3, IFNA6 [PMID 14734786].
- Found in complexes with one another: FZD3, IFNA7 [PMID 14734786].
- Found in complexes with one another: FZD3, IFNA8 [PMID 14734786].
- Found in complexes with one another: FZD3, IFNB1 [PMID 14734786].
- Found in complexes with one another: FZD3, IFNG [PMID 14734786].
- Found in complexes with one another: FZD3, IFNW1 [PMID 14734786].
- Found in complexes with one another: FZD3, IGF1 [PMID 14734786].
- Found in complexes with one another: FZD3, IGF2 [PMID 14734786].
- Found in complexes with one another: FZD3, IHH [PMID 14734786].
- Found in complexes with one another: FZD3, IL10 [PMID 14734786].
- Found in complexes with one another: FZD3, IL11 [PMID 14734786].
- Found in complexes with one another: FZD3, IL12A [PMID 14734786].
- Found in complexes with one another: FZD3, IL12B [PMID 14734786].
- Found in complexes with one another: FZD3, IL13 [PMID 14734786].
- Found in complexes with one another: FZD3, IL15 [PMID 14734786].
- Found in complexes with one another: FZD3, IL16 [PMID 14734786].
- Found in complexes with one another: FZD3, IL17A [PMID 14734786].
- Found in complexes with one another: FZD3, IL18 [PMID 14734786].
- Found in complexes with one another: FZD3, IL1A [PMID 14734786].
- Found in complexes with one another: FZD3, IL1B [PMID 14734786].
- Found in complexes with one another: FZD3, IL3 [PMID 14734786].
- Found in complexes with one another: FZD3, IL4 [PMID 14734786].
- Found in complexes with one another: FZD3, IL5 [PMID 14734786].
- Found in complexes with one another: FZD3, IL6 [PMID 14734786].
- Found in complexes with one another: FZD3, IL7 [PMID 14734786].
- Found in complexes with one another: FZD3, IL9 [PMID 14734786].
- Found in complexes with one another: FZD3, INHA [PMID 14734786].
- Found in complexes with one another: FZD3, INHBA [PMID 14734786].
- Found in complexes with one another: FZD3, INHBB [PMID 14734786].
- Found in complexes with one another: FZD3, INHBC [PMID 14734786].
- Found in complexes with one another: FZD3, INHBE [PMID 14734786].
- Found in complexes with one another: FZD3, INS [PMID 14734786].
- Found in complexes with one another: FZD3, JAG1 [PMID 14734786].
- Found in complexes with one another: FZD3, JAG2 [PMID 14734786].
- Found in complexes with one another: FZD3, KITLG [PMID 14734786].
- Found in complexes with one another: FZD3, KNG1 [PMID 14734786].
- Found in complexes with one another: FZD3, LEP [PMID 14734786].
- Found in complexes with one another: FZD3, LHB [PMID 14734786].
- Found in complexes with one another: FZD3, LIF [PMID 14734786].
- Found in complexes with one another: FZD3, LTA [PMID 14734786].
- Found in complexes with one another: FZD3, MLN [PMID 14734786].
- Found in complexes with one another: FZD3, MSTN [PMID 14734786].
- Found in complexes with one another: FZD3, NDP [PMID 14734786].
- Found in complexes with one another: FZD3, NGF [PMID 14734786].
- Found in complexes with one another: FZD3, NODAL [PMID 14734786].
- Found in complexes with one another: FZD3, NPPA [PMID 14734786].
- Found in complexes with one another: FZD3, NPY [PMID 14734786].
- Found in complexes with one another: FZD3, NRG1 [PMID 14734786].
- Found in complexes with one another: FZD3, NRG2 [PMID 14734786].
- Found in complexes with one another: FZD3, NRG3 [PMID 14734786].
- Found in complexes with one another: FZD3, NRG4 [PMID 14734786].
- Found in complexes with one another: FZD3, NTF3 [PMID 14734786].
- Found in complexes with one another: FZD3, NTF4 [PMID 14734786].
- Found in complexes with one another: FZD3, OXT [PMID 14734786].
- Found in complexes with one another: FZD3, PDGFA [PMID 14734786].
- Found in complexes with one another: FZD3, PDGFB [PMID 14734786].
- Found in complexes with one another: FZD3, POMC [PMID 14734786].
- Found in complexes with one another: FZD3, PPY [PMID 14734786].
- Found in complexes with one another: FZD3, PRL [PMID 14734786].
- Found in complexes with one another: FZD3, PRLH [PMID 14734786].
- Found in complexes with one another: FZD3, PYY [PMID 14734786].
- Found in complexes with one another: FZD3, SCT [PMID 14734786].
- Found in complexes with one another: FZD3, SHH [PMID 14734786].
- Found in complexes with one another: FZD3, SST [PMID 14734786].
- Found in complexes with one another: FZD3, TAC1 [PMID 14734786].
- Found in complexes with one another: FZD3, TAC3 [PMID 14734786].
- Found in complexes with one another: FZD3, TGFA [PMID 14734786].
- Found in complexes with one another: FZD3, TGFB1 [PMID 14734786].
- Found in complexes with one another: FZD3, TGFB2 [PMID 14734786].
- Found in complexes with one another: FZD3, TGFB3 [PMID 14734786].
- Found in complexes with one another: FZD3, THPO [PMID 14734786].
- Found in complexes with one another: FZD3, TNF [PMID 14734786].
- Found in complexes with one another: FZD3, TNFSF10 [PMID 14734786].
- Found in complexes with one another: FZD3, TRH [PMID 14734786].
- Found in complexes with one another: FZD3, TSHB [PMID 14734786].
- Found in complexes with one another: FZD3, TXLNA [PMID 14734786].
- Found in complexes with one another: FZD3, VEGFA [PMID 14734786].
- Found in complexes with one another: FZD3, VEGFB [PMID 14734786].
- Found in complexes with one another: FZD3, VEGFC [PMID 14734786].
- Found in complexes with one another: FZD3, VEGFD [PMID 14734786].
- Found in complexes with one another: FZD3, VIP [PMID 14734786].
- Found in complexes with one another: FZD3, WNT1 [PMID 14734786].
- Found in complexes with one another: FZD3, WNT10A [PMID 14734786].
- Found in complexes with one another: FZD3, WNT10B [PMID 14734786].
- Found in complexes with one another: FZD3, WNT11 [PMID 14734786].
- Found in complexes with one another: FZD3, WNT16 [PMID 14734786].
- Found in complexes with one another: FZD3, WNT2 [PMID 14734786].
- Found in complexes with one another: FZD3, WNT2B [PMID 14734786].
- Found in complexes with one another: FZD3, WNT3 [PMID 14734786].
- Found in complexes with one another: FZD3, WNT3A [PMID 14734786].
- Found in complexes with one another: FZD3, WNT4 [PMID 14734786].
- Found in complexes with one another: FZD3, WNT5A [PMID 14734786].
- Found in complexes with one another: FZD3, WNT5B [PMID 14734786].
- Found in complexes with one another: FZD3, WNT6 [PMID 14734786].
- Found in complexes with one another: FZD3, WNT7A [PMID 14734786].
- Found in complexes with one another: FZD3, WNT7B [PMID 14734786].
- Found in complexes with one another: FZD3, WNT8A [PMID 14734786].
- Found in complexes with one another: FZD3, WNT8B [PMID 14734786].
- Found in complexes with one another: FZD3, WNT9A [PMID 14734786].
- Found in complexes with one another: FZD3, WNT9B [PMID 14734786].
- Found in complexes with one another: FZD4, GNAI1, GNB3, GNGT2 [PMID 14734786].
- Found in complexes with one another: FZD4, GNAI2, GNB5 [PMID 14734786].
- Found in complexes with one another: AGT, FZD4 [PMID 14734786].
- Found in complexes with one another: AREG, FZD4 [PMID 14734786].
- Found in complexes with one another: AVP, FZD4 [PMID 14734786].
- Found in complexes with one another: BDNF, FZD4 [PMID 14734786].
- Found in complexes with one another: BMP10, FZD4 [PMID 14734786].
- Found in complexes with one another: BMP15, FZD4 [PMID 14734786].
- Found in complexes with one another: BMP2, FZD4 [PMID 14734786].
- Found in complexes with one another: BMP3, FZD4 [PMID 14734786].
- Found in complexes with one another: BMP4, FZD4 [PMID 14734786].
- Found in complexes with one another: BMP5, FZD4 [PMID 14734786].
- Found in complexes with one another: BMP6, FZD4 [PMID 14734786].
- Found in complexes with one another: BMP7, FZD4 [PMID 14734786].
- Found in complexes with one another: BMP8B, FZD4 [PMID 14734786].
- Found in complexes with one another: BTC, FZD4 [PMID 14734786].
- Found in complexes with one another: CALCA, FZD4 [PMID 14734786].
- Found in complexes with one another: CALCB, FZD4 [PMID 14734786].
- Found in complexes with one another: CCK, FZD4 [PMID 14734786].
- Found in complexes with one another: CD40LG, FZD4 [PMID 14734786].
- Found in complexes with one another: CD80, FZD4 [PMID 14734786].
- Found in complexes with one another: CD86, FZD4 [PMID 14734786].
- Found in complexes with one another: CGA, FZD4 [PMID 14734786].
- Found in complexes with one another: CRH, FZD4 [PMID 14734786].
- Found in complexes with one another: CSF2, FZD4 [PMID 14734786].
- Found in complexes with one another: CSF3, FZD4 [PMID 14734786].
- Found in complexes with one another: CXCL8, FZD4 [PMID 14734786].
- Found in complexes with one another: DBI, FZD4 [PMID 14734786].
- Found in complexes with one another: DHH, FZD4 [PMID 14734786].
- Found in complexes with one another: DLL1, FZD4 [PMID 14734786].
- Found in complexes with one another: DLL3, FZD4 [PMID 14734786].
- Found in complexes with one another: DLL4, FZD4 [PMID 14734786].
- Found in complexes with one another: EDN1, FZD4 [PMID 14734786].
- Found in complexes with one another: EDN2, FZD4 [PMID 14734786].
- Found in complexes with one another: EDN3, FZD4 [PMID 14734786].
- Found in complexes with one another: EGF, FZD4 [PMID 14734786].
- Found in complexes with one another: EPO, FZD4 [PMID 14734786].
- Found in complexes with one another: EREG, FZD4 [PMID 14734786].
- Found in complexes with one another: FASLG, FZD4 [PMID 14734786].
- Found in complexes with one another: FGF1, FZD4 [PMID 14734786].
- Found in complexes with one another: FGF10, FZD4 [PMID 14734786].
- Found in complexes with one another: FGF11, FZD4 [PMID 14734786].
- Found in complexes with one another: FGF13, FZD4 [PMID 14734786].
- Found in complexes with one another: FGF14, FZD4 [PMID 14734786].
- Found in complexes with one another: FGF16, FZD4 [PMID 14734786].
- Found in complexes with one another: FGF17, FZD4 [PMID 14734786].
- Found in complexes with one another: FGF18, FZD4 [PMID 14734786].
- Found in complexes with one another: FGF19, FZD4 [PMID 14734786].
- Found in complexes with one another: FGF2, FZD4 [PMID 14734786].
- Found in complexes with one another: FGF20, FZD4 [PMID 14734786].
- Found in complexes with one another: FGF21, FZD4 [PMID 14734786].
- Found in complexes with one another: FGF22, FZD4 [PMID 14734786].
- Found in complexes with one another: FGF23, FZD4 [PMID 14734786].
- Found in complexes with one another: FGF3, FZD4 [PMID 14734786].
- Found in complexes with one another: FGF4, FZD4 [PMID 14734786].
- Found in complexes with one another: FGF5, FZD4 [PMID 14734786].
- Found in complexes with one another: FGF6, FZD4 [PMID 14734786].
- Found in complexes with one another: FGF7, FZD4 [PMID 14734786].
- Found in complexes with one another: FGF8, FZD4 [PMID 14734786].
- Found in complexes with one another: FGF9, FZD4 [PMID 14734786].
- Found in complexes with one another: FSHB, FZD4 [PMID 14734786].
- Found in complexes with one another: FZD4, GAL [PMID 14734786].
- Found in complexes with one another: FZD4, GAST [PMID 14734786].
- Found in complexes with one another: FZD4, GCG [PMID 14734786].
- Found in complexes with one another: FZD4, GDF10 [PMID 14734786].
- Found in complexes with one another: FZD4, GDF11 [PMID 14734786].
- Found in complexes with one another: FZD4, GDF2 [PMID 14734786].
- Found in complexes with one another: FZD4, GDF3 [PMID 14734786].
- Found in complexes with one another: FZD4, GDF5 [PMID 14734786].
- Found in complexes with one another: FZD4, GDF6 [PMID 14734786].
- Found in complexes with one another: FZD4, GDF7 [PMID 14734786].
- Found in complexes with one another: FZD4, GDF9 [PMID 14734786].
- Found in complexes with one another: FZD4, GDNF [PMID 14734786].
- Found in complexes with one another: FZD4, GH1 [PMID 14734786].
- Found in complexes with one another: FZD4, GHRH [PMID 14734786].
- Found in complexes with one another: FZD4, GIP [PMID 14734786].
- Found in complexes with one another: FZD4, GNRH1 [PMID 14734786].
- Found in complexes with one another: FZD4, GRP [PMID 14734786].
- Found in complexes with one another: FZD4, HBEGF [PMID 14734786].
- Found in complexes with one another: FZD4, HGF [PMID 14734786].
- Found in complexes with one another: FZD4, IFNA1 [PMID 14734786].
- Found in complexes with one another: FZD4, IFNA10 [PMID 14734786].
- Found in complexes with one another: FZD4, IFNA13 [PMID 14734786].
- Found in complexes with one another: FZD4, IFNA14 [PMID 14734786].
- Found in complexes with one another: FZD4, IFNA16 [PMID 14734786].
- Found in complexes with one another: FZD4, IFNA17 [PMID 14734786].
- Found in complexes with one another: FZD4, IFNA2 [PMID 14734786].
- Found in complexes with one another: FZD4, IFNA21 [PMID 14734786].
- Found in complexes with one another: FZD4, IFNA4 [PMID 14734786].
- Found in complexes with one another: FZD4, IFNA5 [PMID 14734786].
- Found in complexes with one another: FZD4, IFNA6 [PMID 14734786].
- Found in complexes with one another: FZD4, IFNA7 [PMID 14734786].
- Found in complexes with one another: FZD4, IFNA8 [PMID 14734786].
- Found in complexes with one another: FZD4, IFNB1 [PMID 14734786].
- Found in complexes with one another: FZD4, IFNG [PMID 14734786].
- Found in complexes with one another: FZD4, IFNW1 [PMID 14734786].
- Found in complexes with one another: FZD4, IGF1 [PMID 14734786].
- Found in complexes with one another: FZD4, IGF2 [PMID 14734786].
- Found in complexes with one another: FZD4, IHH [PMID 14734786].
- Found in complexes with one another: FZD4, IL10 [PMID 14734786].
- Found in complexes with one another: FZD4, IL11 [PMID 14734786].
- Found in complexes with one another: FZD4, IL12A [PMID 14734786].
- Found in complexes with one another: FZD4, IL12B [PMID 14734786].
- Found in complexes with one another: FZD4, IL13 [PMID 14734786].
- Found in complexes with one another: FZD4, IL15 [PMID 14734786].
- Found in complexes with one another: FZD4, IL16 [PMID 14734786].
- Found in complexes with one another: FZD4, IL17A [PMID 14734786].
- Found in complexes with one another: FZD4, IL18 [PMID 14734786].
- Found in complexes with one another: FZD4, IL1A [PMID 14734786].
- Found in complexes with one another: FZD4, IL1B [PMID 14734786].